# Isocitrate dehydrogenase, cytoplasmic

Organism: Homo sapiens
Source: CORUM
Cell line: in vitro
Purification: affinity chromatography technology; x-ray crystallography
Reference: PMID 15173171

Isocitrate dehydrogenases (IDHs) catalyze the oxidative decarboxylation of isocitrate to alpha-ketoglutarate. The isocitrate dehydrogenase complex appears as homodimer.

Subunits (1):
- IDH1 (isocitrate dehydrogenase (NADP(+)) 1): Isocitrate dehydrogenase [NADP] cytoplasmic; 2 copies

Synonyms: IDH1 homodimer
Functions: isocitrate dehydrogenase [NAD(P)+] activity; cytoplasm; peroxisome; tricarboxylic acid cycle; isocitrate metabolic process; metabolic process; NADP binding
Disease: IDH1 is often mutated and overexpressed in cancer cells, leading to aberrant cell growth and proliferation (PMID: 36621781). Mutations in IDH1 have been associated with acute myeloid leukemia (PMID:33457062).
Drugs: Enzymatic activity of isocitrate dehydrogenase 1 (IDH1) is increased in patients with AML due to mutations in the active site of IDH1 leading to accumulation of the oncometabolite 2-hydroxyglutarate (PMID: 27621679). Ivosidenib is a small-molecule inhibitor of the enzyme IDH1. IDH1 mutations seen in AML are inhibited at lower concentrations than the wildtype enzyme. (PMID: 33457062)
